Antazoline
Mus musculus, Comparative Toxicogenomics Database, MeSH D000865

Antazoline results in increased activity of protein:
- Taar1 (PMID 19725810)

Interactions in context:
- [Antazoline results in increased activity of TAAR1 protein] which results in increased abundance of Cyclic AMP (PMID 19725810)
